Gjb4 (MGI:MGI:95722)
Organism: Mus musculus
Type: Gene Ontology causal activity model

Annotated activities:
- Gjb4 acts causally upstream of or within sensory perception of smell [PMID 17728008]
- Gjb4 acts causally upstream of or within olfactory behavior [PMID 17728008]